One subsystem of plata_orig_xml (BioModels MODEL2408040005), a genome-scale metabolic model of an unnamed organism: 9 reactions and 6 genes.

1. dimethylallyltranstransferase, EC 2.5.1.1
   Dimethylallyl_diphosphate + Isopentenyl_diphosphate -> Geranyl_diphosphate + Diphosphate  (cytoplasm)
   Genes: PF11_0295

2. geranyltranstransferase, EC 2.5.1.10
   Geranyl_diphosphate + Isopentenyl_diphosphate -> Farnesyl_diphosphate + Diphosphate  (cytoplasm)
   Genes: PF11_0295

3. farnesyltranstransferase, EC 2.5.1.29
   Farnesyl_diphosphate + Isopentenyl_diphosphate -> Geranylgeranyl diphosphate + Diphosphate  (cytoplasm)
   Genes: PF11_0483

4. Undecaprenyl diphosphate synthase, EC 2.5.1.31
   Farnesyl_diphosphate + 8 Isopentenyl_diphosphate -> 8 Diphosphate + udcpdp  (cytoplasm)
   Genes: MAL8P1_22

5. Octaprenyl pyrophosphate synthase, EC 2.5.1.90
   Farnesyl_diphosphate + 5 Isopentenyl_diphosphate -> all trans Octaprenyl diphosphate + 5 Diphosphate  (cytoplasm)
   Genes: PFB0130w

6. trans-pentaprenyltranstransferase, EC 2.5.1.33
   Isopentenyl_diphosphate + all trans Pentaprenyl diphosphate -> all trans Hexaprenyl diphosphate + Diphosphate  (mitochondria)
   Genes: PFB0130w

7. trans-hexaprenyltranstransferase, EC 2.5.1.30
   all trans Hexaprenyl diphosphate + Isopentenyl_diphosphate -> all trans Heptaprenyl diphosphate + Diphosphate  (mitochondria)
   Genes: PFB0130w

8. Inorganic triphosphatase, EC 3.6.1.1
   H2O + Inorganic_triphosphate -> H + Phosphate + Diphosphate  (cytoplasm)
   Genes: (PF14_0541) or (PFC0710w)

9. Inorganic diphosphatase, EC 3.6.1.1
   H2O + Diphosphate -> 2 H + 2 Phosphate  (cytoplasm)
   Genes: (PF14_0541) or (PFC0710w)

Genes: PF11_0483, PF11_0295, PFB0130w, MAL8P1_22, PF14_0541, PFC0710w

Subsystem: Lipids TerpenoidMetabolism